tRNA(Ile)(2)-agmatinylcytidine synthase
Rhea reaction RHEA:43608

Enzyme classification: EC 6.3.4.22, tRNA(Ile)(2)-agmatinylcytidine synthase
Equation: cytidine(34) in tRNA(Ile2) + agmatine + ATP + H2O = 2-agmatinylcytidine(34) in tRNA(Ile2) + AMP + 2 phosphate + 2 H(+)
Left side:
- cytidine(34) in tRNA(Ile2): GENERIC:10625; reactive part CMP residue (CHEBI:82748, position 34)
- agmatine [agmatinium(2+)]: CHEBI:58145; formula C5H16N4, charge 2; SMILES NC(=[NH2+])NCCCC[NH3+]
- ATP [ATP(4−)]: CHEBI:30616; formula C10H12N5O13P3, charge -4; SMILES Nc1ncnc2c1ncn2[C@@H]1O[C@H](COP(=O)([O-])OP(=O)([O-])OP(=O)([O-])[O-])[C@@H](O)[C@H]1O
- H2O [water]: CHEBI:15377; formula H2O, charge 0; SMILES O
Right side:
- 2-agmatinylcytidine(34) in tRNA(Ile2): GENERIC:10626; reactive part agmatidine 5'-phosphate residue (CHEBI:83545, position 34)
- AMP [adenosine 5'-monophosphate(2−)]: CHEBI:456215; formula C10H12N5O7P, charge -2; SMILES Nc1ncnc2c1ncn2[C@@H]1O[C@H](COP(=O)([O-])[O-])[C@@H](O)[C@H]1O
- 2 x phosphate [hydrogenphosphate]: CHEBI:43474; formula HO4P, charge -2; SMILES O=P([O-])([O-])O
- 2 x H(+) [hydron]: CHEBI:15378; formula H, charge 1; SMILES [H+]
Reaction SMILES (left to right): *O[C@H]1[C@@H](O)[C@H](N2C=CC(N)=NC2=O)O[C@@H]1COP(*)(=O)[O-].NC(=[NH2+])NCCCC[NH3+].NC1=NC=NC2=C1N=CN2[C@@H]1O[C@H](COP(=O)([O-])OP(=O)([O-])OP(=O)([O-])[O-])[C@@H](O)[C@H]1O.[H]O[H]>>*O[C@H]1[C@@H](O)[C@H](N2C=CC(=N)[NH+]=C2NCCCCNC(N)=[NH2+])O[C@@H]1COP(*)(=O)[O-].NC1=NC=NC2=C1N=CN2[C@@H]1O[C@H](COP(=O)([O-])[O-])[C@@H](O)[C@H]1O.O=P([O-])([O-])O.O=P([O-])([O-])O.[H+].[H+]
Status: approved, chemically balanced.
Cross-references: MetaCyc RXN-14344; KEGG R10496

Enzymes curated in Swiss-Prot (22 proteins, 22 organisms):
- Archaeoglobus fulgidus (strain ATCC 49558 / DSM 4304 / JCM 9628 / NBRC 100126 / VC-16): tiaS, tRNA(Ile2) 2-agmatinylcytidine synthetase TiaS (O28025; experimental; PMID:20139989)
- Pyrococcus horikoshii (strain ATCC 700860 / DSM 12428 / JCM 9974 / NBRC 100139 / OT-3): tiaS, tRNA(Ile2) 2-agmatinylcytidine synthetase TiaS (O59476; experimental; PMID:20139989)
- Acidilobus saccharovorans (strain DSM 16705 / JCM 18335 / VKM B-2471 / 345-15): tiaS, tRNA(Ile2) 2-agmatinylcytidine synthetase TiaS (D9Q2C4; by sequence model)
- Caldivirga maquilingensis (strain ATCC 700844 / DSM 13496 / JCM 10307 / IC-167): tiaS, tRNA(Ile2) 2-agmatinylcytidine synthetase TiaS (A8MA77; by sequence model)
- Cenarchaeum symbiosum (strain A): tiaS, tRNA(Ile2) 2-agmatinylcytidine synthetase TiaS (A0RZ60; by sequence model)
- Haloquadratum walsbyi (strain DSM 16790 / HBSQ001): tiaS, tRNA(Ile2) 2-agmatinylcytidine synthetase TiaS (Q18FU7; by sequence model)
- Hyperthermus butylicus (strain DSM 5456 / JCM 9403 / PLM1-5): tiaS, tRNA(Ile2) 2-agmatinylcytidine synthetase TiaS (A2BIT1; by sequence model)
- Ignicoccus hospitalis (strain KIN4/I / DSM 18386 / JCM 14125): tiaS, tRNA(Ile2) 2-agmatinylcytidine synthetase TiaS (A8A990)
- Ignisphaera aggregans (strain DSM 17230 / JCM 13409 / AQ1.S1): tiaS, tRNA(Ile2) 2-agmatinylcytidine synthetase TiaS (E0SPG5; by sequence model)
- Methanocaldococcus jannaschii (strain ATCC 43067 / DSM 2661 / JAL-1 / JCM 10045 / NBRC 100440) (Methanococcus jannaschii): tiaS, tRNA(Ile2) 2-agmatinylcytidine synthetase TiaS (Q58495; by sequence model)
- Methanococcus voltae (strain ATCC BAA-1334 / A3): tiaS, tRNA(Ile2) 2-agmatinylcytidine synthetase TiaS (D7DRZ8; by sequence model)
- Methanocorpusculum labreanum (strain ATCC 43576 / DSM 4855 / Z): tiaS, tRNA(Ile2) 2-agmatinylcytidine synthetase TiaS (A2SPT0; by sequence model)
- Methanopyrus kandleri (strain AV19 / DSM 6324 / JCM 9639 / NBRC 100938): tiaS, tRNA(Ile2) 2-agmatinylcytidine synthetase TiaS (Q8TWM9; by sequence model)
- Methanosarcina acetivorans (strain ATCC 35395 / DSM 2834 / JCM 12185 / C2A): tiaS, tRNA(Ile2) 2-agmatinylcytidine synthetase TiaS (Q8TK89; by sequence model)
- Methanosarcina mazei (strain ATCC BAA-159 / DSM 3647 / Goe1 / Go1 / JCM 11833 / OCM 88) (Methanosarcina frisia): tiaS, tRNA(Ile2) 2-agmatinylcytidine synthetase TiaS (Q8PZP7; by sequence model)
- Pyrobaculum neutrophilum (strain DSM 2338 / JCM 9278 / NBRC 100436 / V24Sta) (Thermoproteus neutrophilus): tiaS, tRNA(Ile2) 2-agmatinylcytidine synthetase TiaS (B1YAA9; by sequence model)
- Saccharolobus islandicus (strain L.S.2.15 / Lassen #1) (Sulfolobus islandicus): tiaS, tRNA(Ile2) 2-agmatinylcytidine synthetase TiaS (C3MRH3; by sequence model)
- Staphylothermus marinus (strain ATCC 43588 / DSM 3639 / JCM 9404 / F1): tiaS, tRNA(Ile2) 2-agmatinylcytidine synthetase TiaS (A3DP93; by sequence model)
- Thermococcus gammatolerans (strain DSM 15229 / JCM 11827 / EJ3): tiaS, tRNA(Ile2) 2-agmatinylcytidine synthetase TiaS (C5A5L9; by sequence model)
- Thermococcus sibiricus (strain DSM 12597 / MM 739): tiaS, tRNA(Ile2) 2-agmatinylcytidine synthetase TiaS (C6A3Q6; by sequence model)
- Thermofilum pendens (strain DSM 2475 / Hrk 5): tiaS, tRNA(Ile2) 2-agmatinylcytidine synthetase TiaS (A1RXS9; by sequence model)
- Thermoplasma volcanium (strain ATCC 51530 / DSM 4299 / JCM 9571 / NBRC 15438 / GSS1): tiaS, tRNA(Ile2) 2-agmatinylcytidine synthetase TiaS (Q97B59; by sequence model)

Literature: PMID:22102245, PMID:20139989, PMID:2002222
